Pathway figure: Cyclooxygenase pathway of AA
Paper: Roles of Eicosanoids in Prostate Cancer. Kasem Nithipatikom, et al. Future Lipidol. ;3(4):453-467. PMC3928987, F2
Text mining of the figure suggests these Homo sapiens genes: MT-CO1, PGF, PGD

Caption: Cyclooxygenase pathway of AA. Cyclooxygenase active site of COX converts AA to PPG2 and peroxidase active site of COX converts PGG2 to PGH2. Then, specific prostaglandin synthases or isomerases convert PGH2 to their corresponding PGI2, PGD2, PGE2, PGF2α, PGJ2, and TxA2. In prostate cancer, PGI2 and PGD2 are antitumorigenic while PGE2 and TxA2 are tumorigenic.
